Relations of Homo sapiens TXNDC9 in Comparative Toxicogenomics Database, through Pathway Commons
This database curates links between chemicals and genes. Its gene-to-gene pairs are inferred by rule, often only because both genes are linked to the same chemical, so the cited papers may not show a direct effect.

TXNDC9 has its state changed by AQP7 [PMID 11972053, 32406909]; AQP9 [PMID 11972053, 19341753, 32406909]; AS3MT [PMID 28537708, 32406909]; CTSL [PMID 23968587, 32406909]; GSTO1 [PMID 16930657, 32406909]; PNP [PMID 12928150, 19248796, 32406909]; SLCO1B1 [PMID 16479312, 32406909].
TXNDC9 is affected by 2-methylcholine [PMID 21179406]; 8'-apo-beta,psi-caroten-8'-al [PMID 17034753]; Arsenic Trioxide [PMID 20458559]; CGP 52608 [PMID 28238834]; FR900359 [PMID 37730182]; Nicotine [PMID 16949557]; arsenite(3-) [PMID 32406909]; beta-carotene [PMID 17034753]; bisphenol A [PMID 37567409]; bortezomib [PMID 20977926]; butanal [PMID 26079696]; cadmium dichloride [PMID 24527689]; cisplatin [PMID 21858171]; cyclosporin A [PMID 20106945]; dicrotophos [PMID 28302478]; diuron [PMID 35967413]; ivermectin [PMID 32959892]; piroxicam [PMID 21858171]; sodium arsenite [PMID 30528433]; thapsigargin [PMID 21692457]; thimerosal [PMID 27188386]; valproic acid [PMID 25979313]; vorinostat [PMID 27188386].
TXNDC9 is in a complex with G3BP1; RORA.